Reaction: UDP + G00164 = UDP-N-acetyl-alpha-D-glucosamine + G00163
Not balanced or not checked.

The same reaction in each source database:
- ModelSEED: UDP-N-acetylglucosamine + G00163 = UDP + G00164

Names: exostosin-like glycosyltransferase  [SP:A8IKC6_CHLRE]; R_R05936_c; exostosin-like glycosyltransferase [SP:A8IKC6_CHLRE]

Source identifiers: ModelSEED rxn34314
MetaNetX MNXR180633
